# Straboviridae small outer capsid protein
KEGG ortholog K26755
Symbol: soc

Pathways:
* Virion - Bacteriophages T4 and T7 (map03259)

Functional classification:
* KEGG Orthology (KO) > Brite Hierarchies > Viral protein families > Viral proteins
* Viral proteins > dsDNA viruses (phages) > Escherichia phage

References:
* Macdonald PM et al. Regulation of a bacteriophage T4 late gene, soc, which maps in an early region. Genetics 106:17-27 (1984) PMID:6693022
* Chen Z et al. Cryo-EM structure of the bacteriophage T4 isometric head at 3.3-A resolution and its relevance to the assembly of icosahedral viruses. Proc Natl Acad Sci U S A 114:E8184-E8193 (2017) PMID:28893988
